Cholesterol metabolism in Salvelinus alpinus (Arctic char) (Salmo alpinus)

Class: Steroid metabolism

Member: Steroidogenic acute regulatory protein, gene star, UniProt P58864
  cholesterol(in) = cholesterol(out) [RHEA:39747]
  Location: Mitochondrion outer membrane. Mitochondrion matrix
  Evidence for the pathway: by similarity
